Organism: Mus musculus
Source: iPTMnet
Note: the organism is that of the substrates

Substrates (phosphorylation sites) (1):
- Trp53 (transformation related protein 53): S18 (UniProt); PMID 15195100

Enzyme: PRPK
